sema3ga (ZFIN:ZDB-GENE-050513-3)
GO-CAM causal activity model. Organism: Danio rerio.

Annotated activities:
- sema3ga acts causally upstream of or within neural crest cell migration [PMID 15882579]